Reaction: 3 Malonyl-CoA + Benzyloxycarbonyl-alpha-L-glutamyl(gamma-glycineethylester)glycine <-> 4 CO2 + (2RS)-4-Arsono-2-hydroxybutanoyl phosphate + 3 Cinnamoyl-NAC + Gossylic nitrile 1,1'-diacetate (SABIO-RK)